Regulon: AMT1 regulon
Species: Candida glabrata CBS138
Database: YEASTRACT+
Systematic name: CAGL0I04180g
Targets: 3 genes: 3 with DNA binding evidence, 3 with expression evidence, 3 with both
Sign: positive means that the factor raises the gene's expression

DNA footprinting (direct evidence; PMID 1508182). Strain CBS138. Condition: Copper-induced conditions. Genes bound (3):
CAGL0L01831g, MT-II, MT-IIB

Northern blot - wt vs TF mutant (indirect evidence; PMID 1508182). Strain CBS138. Condition: Copper-induced conditions. Genes positively regulated (3):
CAGL0L01831g, MT-II, MT-IIB

lacZ - wt vs TF overexpression (indirect evidence; PMID 8509391). Strain CBS138. Condition: Copper-induced conditions. Genes positively regulated (3):
CAGL0L01831g, MT-II, MT-IIB
